linzagolix
Type: synthetic organic, approved drug

Targets:
- GnRH1 receptor (antagonist; pIC50 6.3; monkey; PMID 35690889)
- GnRH1 receptor [GNRHR] (antagonist; pIC50 7.4; human; PMID 35690889)